SWR1-complex protein 7
KEGG ortholog K11683
Symbol: SWC7

## Functional classification
- KEGG Orthology (KO) > Brite Hierarchies > Protein families: genetic information processing > Chromosome and associated proteins
- Chromosome and associated proteins > Eukaryotic type > Chromatin remodeling factors > SWR1 complex

## Genes in model organisms
- Saccharomyces cerevisiae (budding yeast): SWC7

## References
- Kobor MS et al. A protein complex containing the conserved Swi2/Snf2-related ATPase Swr1p deposits histone variant H2A.Z into euchromatin. PLoS Biol 2:E131 (2004) PMID:15045029
